MNXR129776: reaction in the MetaNetX namespace

Reaction: p-Nitrostyrene oxide + H(+) + bromide = (R)-p-Nitro-2-bromo-1-phenylethanol
Mass and charge balanced.
Compounds:
- p-Nitrostyrene oxide (MNXM163880; sabiorkM:25445), C8H7NO3, charge 0, SMILES O=[N+]([O-])C1=CC=C(C2CO2)C=C1
- H(+) (MNXM1; mnx:PROTON), H, charge 1, SMILES [H+]
- bromide (MNXM740736; chebi:15858), Br, charge -1, SMILES [Br-]
- (R)-p-Nitro-2-bromo-1-phenylethanol (MNXM165345; sabiorkM:25452), C8H8BrNO3, charge 0, SMILES O=[N+]([O-])C1=CC=C([C@@H](O)CBr)C=C1
EC numbers: 3.8.1

The same reaction in each source database:
- SABIO-RK 10501: (R)-p-Nitro-2-bromo-1-phenylethanol = Hydrobromic acid + p-Nitrostyrene oxide
